Pyruvate metabolism in Homo sapiens
Subsystem of Recon3D, a genome-scale metabolic model of Homo sapiens, version 3.01. It holds 35 reactions and 42 genes.

1. Acetyl Coenzyme A Hydrolase, EC 3.1.2.1
   Water + Acetyl Coenzyme A -> Proton + Coenzyme A + Acetate  (cytosol)
   Genes: ACOT12
   Evidence: PMID 16951743, 16951744, 6109001
   Note: NCD. measured in rat brain; 78.7 % identical enzyme cloned from human liver cDNA

2. Acetone Monooxygenase
   Oxygen + Proton + Nicotinamide Adenine Dinucleotide Phosphate - Reduced + Acetone -> Water + Nicotinamide Adenine Dinucleotide Phosphate + Hydroxyacetone  (cytosol)
   Genes: CYP2E1
   Evidence: PMID 1537826, 16037240, 8853285
   Note: stoichiometry described in Thornalley PJ. Gen Pharmacol. 1996 Jun;27(4):565-73. PMID: 8853285 NCD

3. Acetol Monooxygenase
   Oxygen + Proton + Nicotinamide Adenine Dinucleotide Phosphate - Reduced + Hydroxyacetone -> 2 Water + Nicotinamide Adenine Dinucleotide Phosphate + Methylglyoxal  (cytosol)
   Genes: CYP2E1
   Evidence: PMID 1537826, 16037240, 8853285
   Note: stoichiometry described in Thornalley PJ. Gen Pharmacol. 1996 Jun;27(4):565-73. PMID: 8853285 NCD

4. Aldose Reductase (Methylglyoxal), EC 1.1.1.21
   Proton + Nicotinamide Adenine Dinucleotide Phosphate - Reduced + Methylglyoxal -> Nicotinamide Adenine Dinucleotide Phosphate + Hydroxyacetone  (cytosol)
   Genes: AKR1A1 or AKR7A2 or AKR1A1 or AKR1B1
   Evidence: PMID 12071861, 1537826, 9823300

5. Aldose Reductase (Acetol), EC 1.1.1.21
   Proton + Nicotinamide Adenine Dinucleotide Phosphate - Reduced + Hydroxyacetone -> Nicotinamide Adenine Dinucleotide Phosphate + (S)-Propane-1,2-Diol  (cytosol)
   Genes: AKR1A1 or AKR7A2 or AKR1A1 or AKR1B1
   Evidence: PMID 12071861, 1537826, 9823300

6. Alcohol Dehydrogenase (L-1, 2-Propanediol), EC 1.1.1.1
   Nicotinamide Adenine Dinucleotide + (S)-Propane-1,2-Diol -> Proton + Nicotinamide Adenine Dinucleotide - Reduced + (S)-Lactaldehyde  (cytosol)
   Genes: ADH6 or ADH1B or ADH1B and ADH1A or ADH5 or ADH1C or PTGR3 or ADHFE1 or ADH4 or ADH1A or (ADH1C and ADH1A) or PTGR3 or (ADH1B and ADH1C) or ADH7
   Evidence: PMID 15987839, 2296157

7. Alcohol Dehydrogenase (L-Lactaldehyde), EC 1.1.1.21, 1.1.1.6, 1.1.1.78
   Nicotinamide Adenine Dinucleotide + (S)-Lactaldehyde -> Proton + Nicotinamide Adenine Dinucleotide - Reduced + Methylglyoxal  (cytosol)
   Genes: ADH1C or ADHFE1 or (ADH1C and ADH1A) or ADH4 or ADH6 or PTGR3 or (ADH1B and ADH1A) or ADH5 or ADH1A or ADH1B or PTGR3 or ADH7 or (ADH1B and ADH1C)
   Evidence: PMID 15987839, 2296157

8. D-Lactaldehyde:NAD+ 1-Oxidoreductase, EC 1.1.1.21
   Proton + Nicotinamide Adenine Dinucleotide - Reduced + Methylglyoxal -> Nicotinamide Adenine Dinucleotide + (R)-Lactaldehyde  (cytosol)
   Genes: AKR7A2
   Evidence: PMID 12071861, 9823300

9. Alcohol Dehydrogenase (D-Lactaldehyde), EC 1.1.1.78
   Nicotinamide Adenine Dinucleotide + (R)-Lactaldehyde -> Proton + Nicotinamide Adenine Dinucleotide - Reduced + Methylglyoxal  (cytosol)
   Genes: ADH1C or ADHFE1 or (ADH1C and ADH1A) or ADH4 or ADH6 or PTGR3 or (ADH1B and ADH1A) or ADH5 or ADH1A or ADH1B or PTGR3 or ADH7 or (ADH1B and ADH1C)
   Evidence: PMID 15987839, 2296157

10. 2-Oxopropanal:NADP+ Oxidoreductase, EC 1.2.1.49
   Water + Nicotinamide Adenine Dinucleotide Phosphate + Methylglyoxal <-> 2 Proton + Pyruvate + Nicotinamide Adenine Dinucleotide Phosphate - Reduced  (cytosol)
   Evidence: PMID 20958, 4383524, 4391087, 6014, 7107625, 7107626, 7144586, 7763257, 7993370
   Note: IT added 2 protons (are there really 2 protons produced?)

11. D-Lactate Dehydrogenase, EC 1.1.1.28
   Nicotinamide Adenine Dinucleotide + (R)-Lactate <-> Proton + Pyruvate + Nicotinamide Adenine Dinucleotide - Reduced  (cytosol)
   Genes: LDHD or LDHD
   Evidence: PMID 11955284, 12127981
   Note: See also LDL_L. D-lactate metabolism measured in rat mitochondria; probably depend on D-LDH activity in matrix plus transport activity across mitochondrial membrane; putative human D-LDH cloned ; D-lactate formed in nanomolar concentrations via the methylglyoxal pathway; D- -hydroxy acid dehydrogenase (EC 1.1.99.6)

12. Lactoylglutathione Lyase, EC 4.4.1.5
   Methylglyoxal + Reduced Glutathione -> (R)-S-Lactoylglutathionate  (cytosol)
   Genes: GLO1
   Evidence: PMID 7684374, 8449929

13. D-Lactaldehyde:NAD+ Oxidoreductase (Glutathione-Formylating), EC 1.1.1.1
   Nicotinamide Adenine Dinucleotide + (R)-Lactaldehyde + Reduced Glutathione <-> Proton + Nicotinamide Adenine Dinucleotide - Reduced + (R)-S-Lactoylglutathionate  (cytosol)
   Genes: ADH5
   Note: EC 1.2.1.1 NCD

14. Hydroxyacylglutathione Hydrolase, EC 3.1.2.6
   Water + (R)-S-Lactoylglutathionate -> Proton + Reduced Glutathione + (R)-Lactate  (cytosol)
   Genes: HAGH or HAGHL or HAGHL
   Evidence: PMID 15117945, 8550579

15. (R)-Lactate:Ferricytochrome-C 2-Oxidoreductase, EC 1.1.2.4
   2 Ferricytochrome C [mitochondrion] + (R)-Lactate [cytosol] -> 2 Proton [cytosol] + Pyruvate [cytosol] + 2 Ferrocytochrome C [mitochondrion]
   Genes: LDHD or CYB5D1

16. Glyoxylate Reductase (NADP+), EC 1.1.1.79, 1.1.1.81
   Proton + Nicotinamide Adenine Dinucleotide Phosphate - Reduced + Methylglyoxal -> Nicotinamide Adenine Dinucleotide Phosphate + (R)-Lactaldehyde  (cytosol)
   Genes: GRHPR

17. Lactaldehyde Dehydrogenase, EC 1.2.1.21
   Water + Nicotinamide Adenine Dinucleotide + (R)-Lactaldehyde -> 2 Proton + Nicotinamide Adenine Dinucleotide - Reduced + (R)-Lactate  (cytosol)
   Genes: ALDH3A1 or ALDH9A1 or ALDH1A2 or ALDH3A2 or ALDH3B2 or ALDH1A2 or ALDH3B1 or ALDH1A1 or ALDH1A2 or ALDH7A1 or ALDH1A3
   Evidence: PMID 15987839, 2296157, 6487654
   Note: JLR- added irreversible form of LCAD

18. Propane-1, 2-Diol:NAD+ 1-Oxidoreductase, EC 1.1.1.21
   Proton + Nicotinamide Adenine Dinucleotide - Reduced + (R)-Lactaldehyde -> Nicotinamide Adenine Dinucleotide + (R)-Propane-1,2-Diol  (cytosol)
   Genes: AKR7A2
   Evidence: PMID 12071861, 9823300

19. Alcohol Dehydrogenase (D-1, 2-Propanediol), EC 1.1.1.1
   Nicotinamide Adenine Dinucleotide + (R)-Propane-1,2-Diol -> Proton + Nicotinamide Adenine Dinucleotide - Reduced + (R)-Lactaldehyde  (cytosol)
   Genes: ADH4 or PTGR3 or ADH1B or ADH5 or ADH7 or (ADH1B and ADH1A) or ADH1A or ADH6 or ADHFE1 or (ADH1B and ADH1C) or (ADH1C and ADH1A) or PTGR3 or ADH1C
   Evidence: PMID 15987839, 2296157

20. Propane-1, 2-Diol:NADP+ 1-Oxidoreductase, EC 1.1.1.21
   Proton + Nicotinamide Adenine Dinucleotide Phosphate - Reduced + (R)-Lactaldehyde -> Nicotinamide Adenine Dinucleotide Phosphate + (R)-Propane-1,2-Diol  (cytosol)
   Genes: AKR7A2 or AKR1B1 or AKR1A1 or AKR1A1
   Evidence: PMID 12071861, 1537826, 9823300

21. Lactaldehyde Dehydrogenase, EC 1.2.1.21
   Water + Nicotinamide Adenine Dinucleotide + (S)-Lactaldehyde -> 2 Proton + Nicotinamide Adenine Dinucleotide - Reduced + (S)-Lactate  (cytosol)
   Genes: ALDH3A1 or ALDH9A1 or ALDH1A2 or ALDH3A2 or ALDH3B2 or ALDH1A2 or ALDH3B1 or ALDH1A1 or ALDH1A2 or ALDH7A1 or ALDH1A3
   Evidence: PMID 15987839, 2296157, 6487654
   Note: JLR- added irreversible form of LCAD

22. L-Lactate Dehydrogenase, Cytosolic/Mitochondrial, EC 3.7.1.3
   2 Ferricytochrome C [mitochondrion] + (S)-Lactate [cytosol] -> 2 Proton [cytosol] + Pyruvate [cytosol] + 2 Ferrocytochrome C [mitochondrion]
   Genes: CYB5D1
   Evidence: PMID 18831974
   Note: NCD/TDV. This reaction exists in yeast, but no evidence could be found this exists in humans. However, there may be intramitochondrial lactate dehydrogenase and lactate transport into mitochondria

23. Propane-1, 2-Diol:NAD+ 1-Oxidoreductase, EC 1.1.1.21
   Proton + Nicotinamide Adenine Dinucleotide Phosphate - Reduced + (S)-Lactaldehyde -> Nicotinamide Adenine Dinucleotide Phosphate + (R)-Propane-1,2-Diol  (cytosol)
   Genes: AKR1B1 or AKR1B10

24. Hydroxyacylglutathione Hydrolase, Mitochondrial, EC 3.1.2.6
   Water + (R)-S-Lactoylglutathionate -> Proton + (R)-Lactate + Reduced Glutathione  (mitochondrion)
   Genes: HAGH
   Evidence: PMID 15117945, 8550579

25. Lactaldehyde Dehydrogenase, Mitochondrial, EC 1.2.1.3
   Water + Nicotinamide Adenine Dinucleotide + (R)-Lactaldehyde -> 2 Proton + Nicotinamide Adenine Dinucleotide - Reduced + (R)-Lactate  (mitochondrion)
   Genes: ALDH6A1 or ALDH5A1 or ALDH4A1 or ALDH18A1 or ALDH2 or ALDH5A1 or ALDH1B1 or ALDH4A1
   Evidence: PMID 15987839, 2296157, 6487654
   Note: JLR- added irreversible form of LCAD added rxn for D-lac - NCD

26. Lactaldehyde Dehydrogenase, Mitochondrial, EC 1.2.1.3
   Water + Nicotinamide Adenine Dinucleotide + (S)-Lactaldehyde -> 2 Proton + Nicotinamide Adenine Dinucleotide - Reduced + (S)-Lactate  (mitochondrion)
   Genes: ALDH6A1 or ALDH5A1 or ALDH4A1 or ALDH18A1 or ALDH2 or ALDH5A1 or ALDH1B1 or ALDH4A1
   Evidence: PMID 15987839, 2296157, 6487654

27. L-Lactate Dehydrogenase, EC 1.1.1.27
   Nicotinamide Adenine Dinucleotide + (S)-Lactate <-> Proton + Nicotinamide Adenine Dinucleotide - Reduced + Pyruvate  (mitochondrion)
   Genes: LDHA or LDHB or LDHD
   Evidence: PMID 15987839, 9927705
   Note: This follows the convention of L-LACtm Also see LDL_D.

28. Pyruvate Carboxylase, EC 6.4.1.1
   Pyruvate + Adenosine Triphosphate + Bicarbonate -> Proton + Adenosine Diphosphate + Orthophosphate + Oxaloacetate  (mitochondrion)
   Genes: PC or PC
   Evidence: PMID 6548474
   Note: TV Metabolism at a glance

29. Malic Enzyme (NAD), Mitochondrial, EC 1.1.1.40
   Nicotinamide Adenine Dinucleotide + (S)-Malate -> Nicotinamide Adenine Dinucleotide - Reduced + Carbon Dioxide + Pyruvate  (mitochondrion)
   Genes: ME2

30. Malic Enzyme (NADP), EC 1.1.1.40
   Nicotinamide Adenine Dinucleotide Phosphate + (S)-Malate -> Pyruvate + Nicotinamide Adenine Dinucleotide Phosphate - Reduced + Carbon Dioxide  (cytosol)
   Genes: ME1
   Evidence: PMID 1993674

31. Malic Enzyme (NADP), Mitochondrial, EC 1.1.1.40
   Nicotinamide Adenine Dinucleotide Phosphate + (S)-Malate -> Nicotinamide Adenine Dinucleotide Phosphate - Reduced + Carbon Dioxide + Pyruvate  (mitochondrion)
   Genes: ME2 or ME3
   Evidence: PMID 1993674

32. Methylglyoxal Synthase, EC 4.2.3.3
   Dihydroxyacetone Phosphate -> Orthophosphate + Methylglyoxal  (cytosol)
   Evidence: PMID 1537826, 16037240, 8853285
   Note: Previously EC 4.2.99.11 this rxn represents the enzymatic conversion or non-enzymatic fragmentation of dhap to mthgxl - NCD

33. Methyglyoxylate Synthase 2 (from G3P), EC 4.2.3.3
   Glyceraldehyde 3-Phosphate -> Orthophosphate + Methylglyoxal  (cytosol)
   Evidence: PMID 1537826, 16037240, 8853285
   Note: this rxn also represents the enzymatic conversion or non-enzymatic fragmentation of g3p to mthgxl - NCD

34. Acetyl Coenzyme A Hydrolase, EC 3.1.2.1
   Water + Acetyl Coenzyme A -> Proton + Coenzyme A + Acetate  (mitochondrion)
   Genes: ACOT12
   Evidence: PMID 11322891, 12545200, 16951743, 34392, 6151837, 7696329

35. Transport Reaction
   Deoxyuridine-5'-Monophosphate [mitochondrion] -> Deoxyuridine-5'-Monophosphate [cytosol]
   Evidence: PMID 12657464, 14519855, 16194150

Genes: ACOT12, CYP2E1, ADH4, PTGR3, ADH1B, ADH5, ADH7, ADH1A, ADH6, ADHFE1, ADH1C, AKR1A1, AKR7A2, AKR1B1, HAGH, ALDH3A1, ALDH9A1, ALDH1A2, ALDH3A2, ALDH3B2, ALDH3B1, ALDH1A1, ALDH7A1, ALDH1A3, ALDH6A1, ALDH5A1, ALDH4A1, ALDH18A1, ALDH2, ALDH1B1, LDHA, LDHB, LDHD, CYB5D1, ME2, ME1, ME3, PC, HAGHL, GLO1, AKR1B10, GRHPR